RNPS1: innate immunity interactions
Curated in InnateDB. Organism: Homo sapiens.

SUZ12 interacts with RNPS1 (physical association). anti bait coimmunoprecipitation, epithelial cell, prostate gland, PMID 24457600; affinity chromatography technology, PMID 24457600